Organism: Alcanivorax borkumensis SK2
Source: RegPrecise 3
Regulator type: Transcription factor
Regulation mode: repressor
Size: 6 genes in 2 operons
Method: comparative genomics reconstruction; positions are relative to the first gene's start codon

Regulated operons:
- COG1040. Site: CTGTCAACC-(16)-AGTTTACTG at 4 (score 7.9). Genes: COG1040 (ABO_2221): Competence protein F homolog, phosphoribosyltransferase domain.
- bioB-bioF-bioH-bioC-bioD. Site: CAGTAAACT-(16)-GGTTGACAG at -83 (score 7.9). Genes: bioB (ABO_2220): Biotin synthase (EC 2.8.1.6); bioF (ABO_2219): 8-amino-7-oxononanoate synthase (EC 2.3.1.47); bioH (ABO_2218): Biotin synthesis protein BioH; bioC (ABO_2217): Biotin synthesis protein BioC; bioD (ABO_2216): Dethiobiotin synthetase (EC 6.3.3.3).

Regulon: BirA regulon
Biological process: Biotin biosynthesis
Effector: Biotin
Regulator family: BirA
Regulator locus tag: ABO_0368
Regulog: BirA - Oceanospirillales/Alteromonadales
